Pathway figure: Antimicrobial Peptides and Biomarkers Induced by Ultraviolet Irradiation Have the Potential to Reduce Endodontic Inflammation and Facilitate Tissue Healing
Paper: PMC9503046
Automatic matches of the figure's words to Homo sapiens gene names (unchecked): TNF, MAP3K7, SNAI2, FN1, CEBPB, TRAF6, MMP9, MAP3K14, TRAF2, MAP2K1, CSF2, EGF, EGFR, IFNG, RAF1, PRKCA, TGFA, MIR132, HBEGF, MMP10, FGF2, MIR200B, MMP1, RAC1, FGF7, FGFR2
